Pathway figure: Prolonged Mechanical Ventilation: Outcomes and Management
Paper: Prolonged Mechanical Ventilation: Outcomes and Management. Hung-Yu Huang, et al. J Clin Med. 2022 May;11(9):2451. PMC9103623, F1
Candidate Homo sapiens genes, from OCR of the figure and alias matching: TLR4, FOXO1, MTOR
Candidate Mus musculus genes, from OCR of the figure and alias matching: Tlr4, Foxo1, Mtor

Caption: Schematic figure illustrating the signaling pathway implicated in VIDD development. Endotoxin-induced augmentation of mechanical stretch-mediated ROS generation and diaphragm injury are associated with diaphragm proteolysis, mitochondrial dysfunction, autophagy, as well as activation of the caspase-3, calpain, and ubiquitin–proteasome pathways. Diaphragm weakness can be attenuated by administering antioxidants, enoxaparin, or through partial support for mechanical ventilation or pulmonary rehabilitation. Akt = serine/threonine kinase/protein kinase B; ETC = electron transport chain; FoxO1 = Class O of forkhead box1; HIF = hypoxia-inducible factor; LC3 = light chain 3; LMWH = low-molecular-weight heparin; LPS = lipopolysaccharide; mtDNA = mitochondrial DNA; mTOR = mammalian target of rapamycin; MuRF-1 = muscle ring finger-1; NF-κB = nuclear factor κappa B; PI3-K = phosphoinositide 3-OH kinase; ROS = reactive oxygen species; TLR4 = toll-like receptor 4; VIDD = ventilator-induced diaphragm dysfunction.
